EC 2.4.99.19: undecaprenyl-diphosphooligosaccharide-protein glycotransferase (BRENDA) (part 1 of 2)
Reaction: tritrans,heptacis-undecaprenyl diphosphooligosaccharide + [protein]-L-asparagine = tritrans,heptacis-undecaprenyl diphosphate + a glycoprotein with the oligosaccharide chain attached by N-beta-D-glycosyl linkage to protein L-asparagine
Class: Transferases > Glycosyltransferases > Transferring other glycosyl groups
Synonyms: bacterial oligosaccharyltransferase, bacterial OST, N-oligosaccharyltransferase, N-OTase, oligosaccharyl transferase, oligosaccharyltransferase, oligosacharyltransferase, OST, OT, OTase, PglB, PglB1, PglB2
MetaCyc pathways: protein N-glycosylation (bacterial)

Protein in Campylobacter jejuni: gene pglB [Glover 2005, Chen 2007, Li 2010, Wacker 2006, Jaffee 2011, Ihssen 2012, Ielmini 2011, Valderrama-Rincon 2012, Lizak 2011]; single gene pglB [Jervis 2010]; pglB (Q5HTX9) (gene pglB) [Maita 2010]; studied in [Ishiwata 2015, Barre 2017]
Natural substrates and products in Campylobacter jejuni: tritrans,heptacis-undecaprenyl diphosphooligosaccharide + [protein]-L-asparagine -> tritrans,heptacis-undecaprenyl diphosphate + [protein]-L-asparagine-oligosaccharide (the native substrate for PglB is a heptasaccharide; product: a glycoprotein with the oligosaccharide chain attached by N-beta-D-glycosyl linkage to protein L-asparagine) [Glover 2005]; tritrans,heptacis-undecaprenyl diphosphooligosaccharide + [protein]-L-asparagine -> tritrans,heptacis-undecaprenyl diphosphate + [protein]-L-asparagine-oligosaccharide (product: a glycoprotein with the oligosaccharide chain attached by N-beta-D-glycosyl linkage to protein L-asparagine) [Chen 2007, Li 2010, Jervis 2010, Wacker 2006, Ihssen 2012, Ielmini 2011, Valderrama-Rincon 2012, Lizak 2011]; PglB1 protein, but not PglB2, is able to transfer Campylobacter jejuni N-linked glycan onto an acceptor protein in Escherichia coli [Jervis 2010]; PglBCj can glycosylate residues in both unstructured and structured regions of eukaryotic acceptor proteins in vivo [Valderrama-Rincon 2012]; tritrans,heptacis-undecaprenyl diphosphooligosaccharide + [protein]-L-asparagine -> tritrans,heptacis-undecaprenyl diphosphate + a glycoprotein with the oligosaccharide chain attached by N-beta-D-glycosyl linkage to protein L-asparagine [Ishiwata 2015]
Substrates and products in Campylobacter jejuni: ability of PglB to transfer a wide variety of saccharides and peptides, substrate specificity, mass spectrometric glycopeptide product analysis, overview. PglB readily accepts a disaccharide in vitro. PglB does require determinants in the peptide sequence beyond the canonical N-X-S/Ttripeptide [Glover 2005]; N-acetyl-D-galactosaminyl-alpha-(1->3)-N,N'-diacetyl-alpha-D-bacillosaminyl-diphospho-tritrans,heptacis-undecaprenol + KDFNVSKA -> tritrans,heptacis-undecaprenyl diphosphate + Lys-Asp-Phe-N4-[N-acetyl-D-galactosaminyl-alpha-(1->3)-N,N'-diacetyl-beta-D-bacillosaminyl]-Asn-Val-Ser-Lys-Ala (oligosaccharyl transferase activity of PglB in vitro with synthetic disaccharide glycan donor and peptide acceptor substrate) [Glover 2005]; tritrans,heptacis-undecaprenyl diphosphooligosaccharide + [protein]-L-asparagine -> tritrans,heptacis-undecaprenyl diphosphate + [protein]-L-asparagine-oligosaccharide (product: a glycoprotein with the oligosaccharide chain attached by N-beta-D-glycosyl linkage to protein L-asparagine) [Glover 2005]; peptide substrate library construction, based on the known glycosylation site 88DFNVS92 from the Campylobacter jejuni glycoprotein PEB3, and assessment of the amino acids at each position of the consensus glycosylation sequence for their impact on glycosylation efficiency using a quantitative radioactivity-based in vitro assay, and glycosylation sequences specificity, overview. Circular dichroism spectra of acceptor proteins. PglB is inactive with glycosyl donors such as dolichyl-pyrophosphatechitobiose [Chen 2007]; tritrans,heptacis-undecaprenyl diphosphooligosaccharide + [protein]-L-asparagine -> tritrans,heptacis-undecaprenyl diphosphate + [protein]-L-asparagine-oligosaccharide (transfer of an oligosaccharide from a polyisoprenyl pyrophosphate carrier to the asparagine side chain of proteins within the conserved glycosylation sites D/E-X1-N-X2-S/T, where X1 and X2 can be any amino acids except proline, sequence DQNAT is the optimal acceptor substrate; product: a glycoprotein with the oligosaccharide chain attached by N-beta-D-glycosyl linkage to protein L-asparagine) [Chen 2007]; Lys-Asp-Phe-Asn-Val-Ser-Lys-Ala + N-acetyl-alpha-D-galactosaminyl-diphospho-tritrans,heptacis-undecaprenol -> tritrans,heptacis-undecaprenyl diphosphate + Lys-Asp-Phe-N4-[N-acetyl-beta-D-galactosaminyl]-Asn-Val-Ser-Lys-Ala (a chemically synthesized sugar donor with synthesized peptide acceptor) [Li 2010]; PglB is solely responsible for the oligosaccharyltransferase activity, PglB exhibits relaxed sugar substrate specificity [Li 2010]
Substrates and products in Campylobacter jejuni: PglB-dependent N-glycosylation, structural analysis of in vitro-generated glycopeptides, overview [Jervis 2010]; tritrans,heptacis-undecaprenyl diphosphooligosaccharide + [protein]-L-asparagine -> tritrans,heptacis-undecaprenyl diphosphate + [protein]-L-asparagine-oligosaccharide (e.g. Campylobacter jejuni glycoprotein (Cj0114) contaiing four potential N-glycosylation sites; product: a glycoprotein with the oligosaccharide chain attached by N-beta-D-glycosyl linkage to protein L-asparagine) [Jervis 2010]; the PglB relaxed oligosaccharide substrate specificity allows the transfer of different glycans from the lipid carrier undecaprenyl pyrophosphate to an acceptor protein, substrate specificity of PglB with a set of lipid-linked polysaccharides in Escherichia coli and Salmonella enterica serovar Typhimurium. PglB required an acetamido group at the C-2, while a hexose linked to the C-6 of the monosaccharide at the reducing end does not inhibit the transfer of the O antigen to the acceptor protein, mechanism of PglB, modeling, overview. The Salmonella enterica O antigen containing Gal at the reducing end , and K30 capsular antigen, and LT2 antigen are not substrates for PglB, as [Wacker 2006]; tritrans,heptacis-undecaprenyl diphospho-O1 antigen + [protein]-L-asparagine -> tritrans,heptacis-undecaprenyl diphosphate + [protein]-L-asparagine-O1 antigen (from Shigella dysenteriae; product: a glycoprotein with the oligosaccharide chain attached by N-beta-D-glycosyl linkage to protein L-asparagine) [Wacker 2006]; tritrans,heptacis-undecaprenyl diphospho-O11 antigen + [protein]-L-asparagine -> tritrans,heptacis-undecaprenyl diphosphate + [protein]-L-asparagine-O11 antigen (from Pseudomonas aeruginosa; product: a glycoprotein with the oligosaccharide chain attached by N-beta-D-glycosyl linkage to protein L-asparagine) [Wacker 2006]; tritrans,heptacis-undecaprenyl diphospho-O157 antigen + [protein]-L-asparagine -> tritrans,heptacis-undecaprenyl diphosphate + [protein]-L-asparagine-O157 antigen (from Escherichia coli; product: a glycoprotein with the oligosaccharide chain attached by N-beta-D-glycosyl linkage to protein L-asparagine) [Wacker 2006]; tritrans,heptacis-undecaprenyl diphospho-O16 antigen + [protein]-L-asparagine -> tritrans,heptacis-undecaprenyl diphosphate + [protein]-L-asparagine-O16 antigen (from Escherichia coli; product: a glycoprotein with the oligosaccharide chain attached by N-beta-D-glycosyl linkage to protein L-asparagine) [Wacker 2006]
Substrates and products in Campylobacter jejuni: tritrans,heptacis-undecaprenyl diphospho-O7 antigen + [protein]-L-asparagine -> tritrans,heptacis-undecaprenyl diphosphate + [protein]-L-asparagine-O7 antigen (from Escherichia coli; product: a glycoprotein with the oligosaccharide chain attached by N-beta-D-glycosyl linkage to protein L-asparagine) [Wacker 2006]; tritrans,heptacis-undecaprenyl diphospho-O9 antigen + [Acra]-L-asparagine -> tritrans,heptacis-undecaprenyl diphosphate + [Acra]-L-asparagine-O9 antigen (PglB transfers the O9a antigen, an ABC transporter-dependent O antigen, to AcrA in Escherichia coli strain CWG28, the K30 antigen is not transferred to AcrA; product: a glycoprotein with the oligosaccharide chain attached by N-beta-D-glycosyl linkage to protein L-asparagine) [Wacker 2006]; PglBCj adds two glycan chains to model protein acceptor AcrA. PglBCj recognizes the conventional bacterial glycosylation sequon consisting of the sequence D/E-X1-NNX2-S/T, where X1 and X2 are any amino acid except proline, in contrast to PglBDd from Desulfovibrio desulfuricans, overview. AcrA contains five potential N-glycosylation sites N-X-S/T, but only the two that have an Asp residue at the -2 position are recognized by the Campylobacter jejuni enzyme, N123 and N273 [Ielmini 2011]; PglBCj is able to transfer Man3GlcNAc2 to extended sites but not to minimal glycosylation sites in engineered or eukaryotic target proteins [Valderrama-Rincon 2012]; tritrans,heptacis-undecaprenyl diphosphooligosaccharide + [protein]-L-asparagine -> tritrans,heptacis-undecaprenyl diphosphate + [protein]-L-asparagine-oligosaccharide (as glycoprotein targets are used Escherichia coli maltose binding protein which is a native periplasmic protein and the anti-beta-galactosidase single-chain antibody fragment called scFv13-R4 that is modified with an N-terminal cotranslational export signal from Escherichia coli DsbA. The proteins are each modified C-terminally with four tandem repeats of the bacterial glycan acceptor motif DQNAT and recombinantly expressed, overview; product: a glycoprotein with the oligosaccharide chain attached by N-beta-D-glycosyl linkage to protein L-asparagine) [Valderrama-Rincon 2012]; tritrans,heptacis-undecaprenyl diphosphooligosaccharide + [protein]-L-asparagine -> tritrans,heptacis-undecaprenyl diphosphate + [protein]-L-asparagine-oligosaccharide (i.e. substrate peptide LLO, modelling of active site binding, overview, and glycosylation acceptor protein 3D5, a single-chain Fv fragment containing aDQNATacceptor sequon; product: a glycoprotein with the oligosaccharide chain attached by N-beta-D-glycosyl linkage to protein L-asparagine) [Lizak 2011]
Substrates and products in Campylobacter jejuni: (bacillosamine1) undecaprenyl diphosphate + Ac-D-F-N-V-TNH(CH2CH2O)2CH2CH2NH-BODIPY -> ? [Ishiwata 2015]; (GalNAc2-bacillosamine1) undecaprenyl diphosphate + Ac-D-F-N-V-TNH(CH2CH2O)2CH2CH2NH-BODIPY -> ? [Ishiwata 2015]; (Glc1GalNAc5-bacillosamine1) undecaprenyl diphosphate + Ac-D-F-N-V-TNH(CH2CH2O)2CH2CH2NH-BODIPY -> ? [Ishiwata 2015]; tritrans,heptacis-undecaprenyl diphosphooligosaccharide + [protein]-L-asparagine -> tritrans,heptacis-undecaprenyl diphosphate + a glycoprotein with the oligosaccharide chain attached by N-beta-D-glycosyl linkage to protein L-asparagine (a conserved DGGK motif is essential for the function of the PglB oligosaccharyltransferase) [Barre 2017]
Metals and ions in Campylobacter jejuni: Mn2+ (activates) [Glover 2005, Chen 2007, Li 2010, Jervis 2010, Jaffee 2011]; Mg2+ (the physiological cation is Mn2+, but PglB is also active with Mg2+) [Lizak 2011]; Mn2+ (the physiological cation is Mn2+, but PglB is also active with Mg2+) [Lizak 2011]
Function in Campylobacter jejuni: malfunction (if the WWDYGY signature sequence is mutated to WAAYGY, PglB is no longer active in vivo) [Glover 2005]; metabolism (PglB is involved in the general N-linked glycosylation pathway encoded by the pgl gene cluster) [Glover 2005]; physiological function (PglB catalyzes the transfer of an undecaprenyl-linked heptasaccharide to the asparagine side chain of proteins at the Asn-X-Ser/Thr motif) [Glover 2005]; metabolism (PglB is involved in the Campylobacter jejuni general N-linked protein glycosylation pathway, overview) [Chen 2007]; physiological function (PglB catalyzes the transfer of an oligosaccharide from a polyisoprenyl pyrophosphate carrier to the asparagine side chain of proteins within the conserved glycosylation sites D/E-X1-N-X2-S/T, where X1 and X2 can be any amino acids except proline) [Chen 2007]; topology mapping of PglB using the PhoA/LacZ fusion method, overview. The topological model shows that PglB possesses 11 transmembrane segments and two relatively large periplasmic regions other than the C-terminal domain, which is consistent with the proposal of the common Ncyt-Cperi topology with 11 transmembrane segments for the STT3 family proteins [Li 2010]; physiological function (the key enzyme involved in the coupling of glycan to asparagine residues within the acceptor sequon of the glycoprotein is the oligosaccharyltransferase PglB) [Jervis 2010]; evolution (bacterial PglB and archaeal AglB constitute a protein family of the catalytic subunit of OST, along with STT3 from eukaryotes, that has three types of OST catalytic centers, structure analysis and comparison, overview) [Maita 2010]; the PglB structure reveals a distinct catalytic motif in the transmembrane region that contributes to the catalytic function, structure analysis, overview [Maita 2010]; evolution (eukaryotic and prokaryotic OTases catalyze the transfer of oligosaccharides by a conserved mechanism) [Wacker 2006]; evolution (sequence analysis using 28 homologs from evolutionarily distant organisms, relationship between PglB and other Stt3 proteins, detailed overview Several inter-transmembrane loop regions of PglB/Stt3 contain strictly conserved motifs that are essential for PglB function) [Jaffee 2011]; metabolism (the central enzyme in N-linked glycosylation is the oligosaccharyl transferase PglB, which catalyzes glycan transfer from a polyprenyldiphosphate-linked carrier to select asparagines within acceptor proteins) [Jaffee 2011]; several inter-transmembrane loop regions of PglB/Stt3 contain strictly conserved motifs that are essential for PglB function, these loops play a fundamental role in catalysis [Jaffee 2011]
Function in Campylobacter jejuni: physiological function (the central enzyme in N-linked glycosylation is the oligosaccharyl transferase PglB, which catalyzes glycan transfer from a polyprenyldiphosphate-linked carrier to select asparagines within acceptor proteins. Role of the intertransmembrane domain loops in OTase catalysis) [Jaffee 2011]; structure-function relationships for the periplasmic domain of the N-oligosaccharyltransferase PglB, overview [Ihssen 2012]; the catalytic pocket is located in the right-side cavity of PglB, structure, overview. Glycosylation sequon recognition and amide nitrogen activation are prerequisites for the formation of the N-glycosidic linkage, identification of catalytically important, acidic amino acid residues, aspartates D154 and D156 belonging to a DXD motif, and metal ion interacting D56 and E319, mechanism of N-linked glycosylation, overview. A hallmark of N-linked glycosylation is the requirement of a serine or threonine at the 12 position of the acceptor sequon, enzyme structure-function relationship [Lizak 2011]
Localisation in Campylobacter jejuni: membrane (topological model of PglB with periplasmic, transmembrane, and cytoplasmic parts, overview) [Li 2010]; membrane [Maita 2010]; membrane (transmembrane protein) [Lizak 2011]; periplasm [Ishiwata 2015]
Variants in Campylobacter jejuni: functional transfer of the Campyobacter jejuni glycosylation system into Salmonella enterica [Wacker 2006]; D152E (site-directed mutagenesis, D152 and E316 can both be mutated to their acidic counterparts (D152E and E316D) and still retain activity, albeit at a notably decreased level) [Jaffee 2011]; D475A (site-directed mutagenesis, the mutant shows decreased activity compared to the wild-type enzyme) [Jaffee 2011]; D475E (site-directed mutagenesis, the mutant shows decreased activity compared to the wild-type enzyme) [Jaffee 2011]; D54A (site-directed mutagenesis, the increased Und-PP-Bac-GalNAc substrate concentration has little effect on the mutant activity) [Jaffee 2011]; E316D (site-directed mutagenesis, D152 and E316 can both be mutated to their acidic counterparts (D152E and E316D) and still retain activity, albeit at a notably decreased level) [Jaffee 2011]; E316Q (site-directed mutagenesis, inactive mutant) [Jaffee 2011]; K478A (site-directed mutagenesis, the mutant shows decreased activity compared to the wild-type enzyme) [Jaffee 2011]; K478A (site-directed mutagenesis, the increased Und-PP-Bac-GalNAc substrate concentration has little effect on the mutant activity) [Jaffee 2011]; the mutations at these sites affects the ability of PglB to bind the polyprenyldiphosphate glycan substrate, but the mutants maintain the tertiary structure [Jaffee 2011]
Subunits in Campylobacter jejuni: x * 82000, SDS-PAGE [Li 2010]; PglB is a protein with two domains, an N-terminal transmembrane domain with 9-13 predicted transmembrane segments, and a C-terminal soluble domain which contains the catalytic center [Li 2010]; monomer [Maita 2010]; C-terminal globular domain of PglB compared with the structure from the archaeon Pyrococcus AglB, overview [Maita 2010]; monomer (sequence and structure comparison with STT3 subunit of the eukaryotic OST complex) [Jaffee 2011]; STT3 catalytic subunit sequence comparisons, overview [Ielmini 2011]
Molecular weight in Campylobacter jejuni: 82000 Da (x * 82000, SDS-PAGE) [Li 2010]
pH optimum in Campylobacter jejuni: 7.5 (assay at) [Glover 2005, Chen 2007, Li 2010, Jaffee 2011]; 7 (assay at) [Jervis 2010]
Temperature optimum in Campylobacter jejuni: 30 °C (assay at) [Li 2010, Jervis 2010]
Crystal structure in Campylobacter jejuni: purified detagged and methylated wild-type and selenomethionine-labeled C-terminal globular domain of PglB, hanging drop vapour diffusion method, 500 nl of 10 mg/ml protein in 10 mM Tris-HCl, pH 8.0, is mixed in an 1:1 ratio with reservoir solution containing 0.1 M sodium cacodylate, pH 6.5, 18% PEG 8000, 0.2 M calcium acetate, 20°C, X-ray diffraction structure determination and analysis at 2.8 A resolution [Maita 2010]; PglB crystal structure analysis [Lizak 2011]
Cloning in Campylobacter jejuni: gene pglB, expression of the wild-type and mutant WAAYGY-PglB variant in Escherichia coli in membranes [Glover 2005]; gene pglB, large-scale overexpression of His-tagged PglB in Escherichia coli strain C43(DE3) [Li 2010]; gene pglB, expression of the GST-tagged C-terminal globular domain of PglB in Escherichia coli strain BL21(DE3)pLysS, expression of His-tagged full-length PglB in Escherichia coli strain BL21(DE3) [Maita 2010]; gene pglB, functional expression in Escherichia coli strains E69, CWG28, or CWG44 using an arabinose-inducible promoter, coexpression of the Acra protein substrate [Wacker 2006]; gene pglB, sequence and structure comparison with STT3 subunit of the eukaryotic OTase complex of Saccharomyces cerevisiae [Jaffee 2011]; gene pglB, functional expression in Escherichia coli [Ihssen 2012]; gene pglB, sequence comparisons and phylogenetic analysis, functional expression in Escherichia coli. All genes necessary for N-linked glycosylation in Campylobacter jejuni are located in a single locus [Ielmini 2011]; gene pglB, expressio of the enzyme and the modified substrates in Escherichia coli [Valderrama-Rincon 2012]; expressed in Escherichia coli BL21-Gold (DE3) cells [Ishiwata 2015]
Purification in Campylobacter jejuni: recombinant His-tagged PglB from Escherichia coli strain C43(DE3) by nickel affinity chromatography [Li 2010]; recombinant His-tagged full-length PglB from Escherichia coli strain BL21(DE3) in the membrane fraction by ultracentrifugation, recombinant GST-tagged wild-type and selenomethionine-labeled C-terminal globular domain of PglB from Escherichia coli strain BL21(DE3)pLysS by glutathione affinity chromatography and cleavage of the tag by 3C protease, followed by to reductive methylation of the lysine residues, gel filtration, and anion exchange chromatography [Maita 2010]
Application in Campylobacter jejuni: medicine (application for protein glycosylation in recombinant bacteria in the production of potent conjugate vaccines where polysaccharide antigens of pathogenic bacteria are covalently bound to immunogenic carrier proteins) [Ihssen 2012]
Names used in Campylobacter jejuni: oligosaccharyl transferase [Glover 2005, Chen 2007, Jaffee 2011]; PglB [Glover 2005, Chen 2007, Li 2010, Jervis 2010, Maita 2010, Wacker 2006, Jaffee 2011, Ihssen 2012, Ielmini 2011, Valderrama-Rincon 2012, Lizak 2011, Ishiwata 2015]; OT [Chen 2007]; bacterial oligosaccharyltransferase [Li 2010, Wacker 2006, Lizak 2011]; oligosaccharyltransferase [Maita 2010, Ihssen 2012, Ielmini 2011, Ishiwata 2015]; OST [Maita 2010, Ishiwata 2015]; oligosacharyltransferase [Wacker 2006]; OTase [Wacker 2006, Jaffee 2011, Ielmini 2011, Valderrama-Rincon 2012]; N-oligosaccharyltransferase [Ihssen 2012]; N-OTase [Ielmini 2011]; bacterial OST [Lizak 2011]; PglB oligosaccharyltransferase [Barre 2017]

Protein in Campylobacter lari: gene pglB [Valderrama-Rincon 2012]; pglB (B9KDD4) (gene pglB) [Lizak 2011]; pglB (B9KDD4) [Mohanty 2020]
Natural substrates and products in Campylobacter lari: tritrans,heptacis-undecaprenyl diphosphooligosaccharide + [protein]-L-asparagine -> tritrans,heptacis-undecaprenyl diphosphate + [protein]-L-asparagine-oligosaccharide (product: a glycoprotein with the oligosaccharide chain attached by N-beta-D-glycosyl linkage to protein L-asparagine) [Valderrama-Rincon 2012, Lizak 2011]
Substrates and products in Campylobacter lari: PglBCl is able to transfer Man3GlcNAc2 to extended sites but not to minimal glycosylation sites in engineered or eukaryotic target proteins [Valderrama-Rincon 2012]; tritrans,heptacis-undecaprenyl diphosphooligosaccharide + [protein]-L-asparagine -> tritrans,heptacis-undecaprenyl diphosphate + [protein]-L-asparagine-oligosaccharide (as glycoprotein targets are used Escherichia coli maltose binding protein which is a native periplasmic protein and the anti-beta-galactosidase single-chain antibody fragment called scFv13-R4 that is modified with an N-terminal cotranslational export signal from Escherichia coli DsbA. The proteins are each modified C-terminally with four tandem repeats of the bacterial glycan acceptor motif DQNAT and recombinantly expressed, overview; product: a glycoprotein with the oligosaccharide chain attached by N-beta-D-glycosyl linkage to protein L-asparagine) [Valderrama-Rincon 2012]; tritrans,heptacis-undecaprenyl diphosphooligosaccharide + [protein]-L-asparagine -> tritrans,heptacis-undecaprenyl diphosphate + [protein]-L-asparagine-oligosaccharide (i.e. substrate peptide LLO, modelling of active site binding, overview, and glycosylation acceptor protein 3D5, a single-chain Fv fragment containing a DQNAT acceptor sequon; product: a glycoprotein with the oligosaccharide chain attached by N-beta-D-glycosyl linkage to protein L-asparagine) [Lizak 2011]
Metals and ions in Campylobacter lari: Mg2+ (the physiological cation is Mn2+, but PglB is also active with Mg2+) [Lizak 2011]; Mn2+ (the physiological cation is Mn2+, but PglB is also active with Mg2+) [Lizak 2011]
Function in Campylobacter lari: the catalytic pocket is located in the right-side cavity of PglB, structure, overview. Glycosylation sequon recognition and amide nitrogen activation are prerequisites for the formation of the N-glycosidic linkage, identification of catalytically important, acidic amino acid residues, aspartates D154 and D156 belonging to a DXD motif, and metal ion interacting D56 and E319, mechanism of N-linked glycosylation, overview. A hallmark of N-linked glycosylation is the requirement of a serine or threonine at the 12 position of the acceptor sequon, enzyme structure-function relationship [Lizak 2011]; physiological function (asparagine-linked glycosylation (N-linked glycosylation) is an essential and highly conserved post-translational protein modification. This modification is essential for specific molecular recognition, protein folding, sorting in the endoplasmic reticulum, cell-cell communication, and stability) [Mohanty 2020]
Localisation in Campylobacter lari: membrane (transmembrane protein) [Lizak 2011]
Post-translational modification in Campylobacter lari: glycoprotein (functional PglB is partially autoglycosylated at N535 and N556) [Lizak 2011]
Variants in Campylobacter lari: D154A (the mutation reduces the observed glycosylation yield by over 50% compared to the wild-type enzyme) [Lizak 2011]; D56A (the mutation reduces the observed glycosylation yield by over 90% compared to the wild-type enzyme) [Lizak 2011]; D56A/E319A (the double mutant is inactive) [Lizak 2011]; E319A (the mutation reduces the observed glycosylation yield by over 90% compared to the wild-type enzyme) [Lizak 2011]
Subunits in Campylobacter lari: PglB possesses a transmembrane domain comprising residues 1-432 and a periplasmic domain comprising residues 433-712, two domains have extensive non-covalent interactions, provided mainly by the first external loop of the transmembrane domain that forms two helices parallel to the membrane plane. The central, catalytic enzyme of OST is the STT3 subunit, structure, overview [Lizak 2011]; the prokaryotic oligosaccharyltransferase enzyme consists of a single polypeptide chain [Mohanty 2020]
Crystal structure in Campylobacter lari: PglB in complex with acceptor hexapeptide DQNATF, X-ray diffraction structure determination and analysis at 3.4 A resolution, molecular replacement using the periplasmic domain of Campylobacter jejuni PglB, PDB ID 3AAG, as model [Lizak 2011]
Cloning in Campylobacter lari: gene pglB, expressio of the enzyme and the modified substrates in Escherichia coli [Valderrama-Rincon 2012]; gene pglB, expression of His10-tagged wild-type and mutant enzymes in Escherichia coli strain SCM6 [Lizak 2011]
Purification in Campylobacter lari: recombinant His10-tagged wild-type and mutant enzymes from Escherichia coli strain SCM6 [Lizak 2011]
Names used in Campylobacter lari: OTase [Valderrama-Rincon 2012]; PglB [Valderrama-Rincon 2012, Lizak 2011]; bacterial oligosaccharyltransferase [Lizak 2011]; bacterial OST [Lizak 2011]; PglB protein [Mohanty 2020]

Protein in Helicobacter pullorum: the organism contains two unrelated pglB genes, pglB1 and pglB2, neither of which is located within a larger locus involved in protein glycosylation [Jervis 2010]
Natural substrates and products in Helicobacter pullorum: PglB1 protein, but not PglB2, is able to transfer Campylobacter jejuni N-linked glycan onto an acceptor protein in Escherichia coli [Jervis 2010]; tritrans,heptacis-undecaprenyl diphosphooligosaccharide + [protein]-L-asparagine -> tritrans,heptacis-undecaprenyl diphosphate + [protein]-L-asparagine-oligosaccharide (product: a glycoprotein with the oligosaccharide chain attached by N-beta-D-glycosyl linkage to protein L-asparagine) [Jervis 2010]
Substrates and products in Helicobacter pullorum: PglB1-dependent N glycosylation with a linear pentasaccharide requiring an acidic residue at the -2 position of the N-glycosylation sequon, structural analysis of in vitro-generated glycopeptides, overview [Jervis 2010]; tritrans,heptacis-undecaprenyl diphosphooligosaccharide + [protein]-L-asparagine -> tritrans,heptacis-undecaprenyl diphosphate + [protein]-L-asparagine-oligosaccharide (e.g. Campylobacter jejuni glycoprotein (Cj0114) contaiing four potential N-glycosylation sites; product: a glycoprotein with the oligosaccharide chain attached by N-beta-D-glycosyl linkage to protein L-asparagine) [Jervis 2010]
Metals and ions in Helicobacter pullorum: Mn2+ (activates) [Jervis 2010]
Function in Helicobacter pullorum: malfunction (insertional knockout mutagenesis of the gene pglB2 is unsuccessful, suggesting that it is essential) [Jervis 2010]; physiological function (the key enzyme involved in the coupling of glycan to asparagine residues within the acceptor sequon of the glycoprotein is the oligosaccharyltransferase PglB) [Jervis 2010]
Variants in Helicobacter pullorum: insertional knockout mutagenesis of the gene pglB2 is unsuccessful [Jervis 2010]
pH optimum in Helicobacter pullorum: 7 (assay at) [Jervis 2010]
Temperature optimum in Helicobacter pullorum: 30 °C (assay at) [Jervis 2010]
Cloning in Helicobacter pullorum: genes pglB1 and pglB2, DNA and amino acid sequence determination and analysis. Gene pglB1, but not the pglB2, gene is able to partially complement the Campylobacter jejuni pglB gene [Jervis 2010]
Names used in Helicobacter pullorum: PglB1 [Jervis 2010]; PglB2 [Jervis 2010]

References:
[Glover 2005] Glover, K.J.; Weerapana, E.; Numao, S.; Imperiali, B. Chemoenzymatic synthesis of glycopeptides with PglB, a bacterial oligosaccharyl transferase from Campylobacter jejuni (2005), Chem. Biol., 12, 1311-1315.
[Chen 2007] Chen, M.M.; Glover, K.J.; Imperiali, B. From peptide to protein: comparative analysis of the substrate specificity of N-linked glycosylation in C. jejuni (2007), Biochemistry, 46, 5579-5585.
[Li 2010] Li, L.; Woodward, R.; Ding, Y.; Liu, X.W.; Yi, W.; Bhatt, V.S.; Chen, M.; Zhang, L.W.; Wang, P.G. Overexpression and topology of bacterial oligosaccharyltransferase PglB (2010), Biochem. Biophys. Res. Commun., 394, 1069-1074.
[Jervis 2010] Jervis, A.J.; Langdon. R.; Hitchen, P.; Lawson, A.J.; Wood, A.; Fothergill, J.L.; Morris, H.R.; Dell, A.; Wren, B.; Linton, D. Characterization of N-linked protein glycosylation in Helicobacter pullorum (2010), J. Bacteriol., 192, 5228-5236.
[Maita 2010] Maita, N.; Nyirenda, J.; Igura, M.; Kamishikiryo, J.; Kohda, D. Comparative structural biology of eubacterial and archaeal oligosaccharyltransferases (2010), J. Biol. Chem., 285, 4941-4950.
[Wacker 2006] Wacker, M.; Feldman, M.F.; Callewaert, N.; Kowarik, M.; Clarke, B.R.; Pohl, N.L.; Hernandez, M.; Vines, E.D.; Valvano, M.A.; Whitfield, C.; Aebi, M. Substrate specificity of bacterial oligosaccharyltransferase suggests a common transfer mechanism for the bacterial and eukaryotic systems (2006), Proc. Natl. Acad. Sci. USA, 103, 7088-7093.
[Jaffee 2011] Jaffee, M.B.; Imperiali, B. Exploiting topological constraints to reveal buried sequence motifs in the membrane-bound N-linked oligosaccharyl transferases (2011), Biochemistry, 50, 7557-7567.
[Ihssen 2012] Ihssen, J.; Kowarik, M.; Wiesli, L.; Reiss, R.; Wacker, M.; Thoeny-Meyer, L. Structural insights from random mutagenesis of Campylobacter jejuni oligosaccharyltransferase PglB (2012), BMC Biotechnol., 12, 67.
[Ielmini 2011] Ielmini, M.V.; Feldman, M.F. Desulfovibrio desulfuricans PglB homolog possesses oligosaccharyltransferase activity with relaxed glycan specificity and distinct protein acceptor sequence requirements (2011), Glycobiology, 21, 734-742.
[Valderrama-Rincon 2012] Valderrama-Rincon, J.D.; Fisher, A.C.; Merritt, J.H.; Fan, Y.Y.; Reading, C.A.; Chhiba, K.; Heiss, C.; Azadi, P.; Aebi, M.; DeLisa, M.P. An engineered eukaryotic protein glycosylation pathway in Escherichia coli (2012), Nat. Chem. Biol., 8, 434-436.
[Lizak 2011] Lizak, C.; Gerber, S.; Numao, S.; Aebi, M.; Locher, K. X-ray structure of a bacterial oligosaccharyltransferase (2011), Nature, 474, 350-356.
[Ishiwata 2015] Ishiwata, A.; Taguchi, Y.; Lee, Y.J.; Watanabe, T.; Kohda, D.; Ito, Y. N-Glycosylation with synthetic undecaprenyl pyrophosphate-linked oligosaccharide to oligopeptides by PglB oligosaccharyltransferase from Campylobacter jejuni (2015), ChemBioChem, 16, 731-737.
[Mohanty 2020] Mohanty, S.; Chaudhary, B.P.; Zoetewey, D. Structural insight into the mechanism of N-linked glycosylation by oligosaccharyltransferase (2020), Biomolecules, 10, 624 .
[Barre 2017] Barre, Y.; Nothaft, H.; Thomas, C.; Liu, X.; Li, J.; Ng, K.K.S.; Szymanski, C.M. A conserved DGGK motif is essential for the function of the PglB oligosaccharyltransferase from Campylobacter jejuni (2017), Glycobiology, 27, 978-989 .